# Guanine nucleotide binding protein-like 2 (Nucleolar) (gene GNL2, UniProt Q1JP69, BMDBP02207)

Organism: Bos taurus
Type: enzyme
General function: Involved in GTP binding
Specific function: GTPase that associates with pre-60S ribosomal subunits in the nucleolus and is required for their nuclear export and maturation.

## Associated metabolites
Guanine